Activation of oxidative stress pathway
Key event 1238, AOP-Wiki

Level of organisation: Molecular
Component: process oxidation-reduction process (GO:0055114), object plasma membrane (GO:0005886), action increased
Component: process oxidation-reduction process (GO:0055114), object protein (PR:000000001), action increased
Component: process oxidation-reduction process (GO:0055114), object deoxyribonucleic acid (CHEBI:16991), action increased

Part of:
- Micro plastic effect on reproduction (AOP 594, as molecular initiating event)

How it works:
In tesponse to tissue damage lipid peroxidation can activate TRPA1 (Bautista et al., 2013).